Cell division/ based on similarity

Organism: Bacillus subtilis 168
Source: SubtiWiki functional category

Parent categories: Cellular processes > Cell envelope and cell division

Genes and their functions:
- yjoB (BSU_12420): unknown
   product: putative substrate-specific molecular chaperone
